C8x-C8y:*-C1x:C8y+C8y-C8y+C8y; O1a-O2x:*-C1y:C8y-C8y
KEGG reaction class RC02256 (atom-type changes at the reaction centre, the different atoms and the matched atoms)

[Substrate-product pairs]
  Rutacridone / 1,3-Dihydroxy-N-methylacridone

[Reactions]
  1,3-Dihydroxy-N-methylacridone <=> Rutacridone (R08472)

[Pathways]
  Biosynthesis of various alkaloids (rn00996)
  Biosynthesis of secondary metabolites (rn01110)
